Caption: Energy diagram for PMF-dependent electrolithoautotrophic carbon fixation in A. ferrooxidans. A. ferrooxidans cell extracts electrons directly from solid electron sources such as conductive minerals and electrodes at a potential of +0.82 V vs. SHE. Electrons are used for O2 reduction via a down-hill pathway, which in turn generates PMF that is used to elevate the energy of electrons to reduce NAD+ to NADH, therefore triggering Calvin cycle. From the energy difference between the input electron and the midpoint potential of NAD+/NADH redox at cytoplasmic pH, it is estimated that A. ferrooxidans elevates the energy of electrons using PMF by 1.14 eV.
Paper: From chemolithoautotrophs to electrolithoautotrophs: CO2 fixation by Fe(II)-oxidizing bacteria coupled with direct uptake of electrons from solid electron sources. Takumi Ishii, et al. Front Microbiol. 2015;6:994. PMC4593280, F2
Pathway figure: Energy diagram for PMF-dependent electrolithoautotrophic carbon fixation in A
